decarboxy-demycosaminyl-nystatin (cpd33989) in ModelSEED biochemistry

formula C41H66O12, charge 0, mass 750.965; SMILES C[C@@H]1[C@H](O)[C@@H](C)C=CC=CCCC=CC=CC=CC=C[C@H](O)C[C@@H]2O[C@](O)(C[C@@H](O)[C@H](O)CC[C@@H](O)C[C@@H](O)C[C@@H](O)CC(=O)O[C@H]1C)C[C@H](O)[C@H]2C; InChIKey MPTYJKBYKQUVNK-CDUDFNLVSA-N

MetaCyc CPD-17499

Formed in:
- NADPH + O2 + H+ + decarboxy-dehydroxy-demycosaminyl-nystatin => H2O + NADP + decarboxy-demycosaminyl-nystatin (rxn43419)
Consumed in:
- 3 NADPH + 3 O2 + 2 H+ + decarboxy-demycosaminyl-nystatin => 4 H2O + 3 NADP + demycosaminyl-nystatin (rxn46889)